MNXR157800: Glutamine/Sodium co-transport

Reaction: H(+) [side 1] + Na(+) [side 1] + L-glutamine [side 1] + ADP [side 1] + phosphate [side 1] = Na(+) [side 2] + L-glutamine [side 2] + ATP [side 1] + H2O [side 1]
Mass and charge balanced. Transport between compartments.
Compounds:
- H(+) (MNXM1; mnx:PROTON), H, charge 1, SMILES [H+]
- Na(+) (MNXM27; chebi:29101), Na, charge 1, SMILES [Na+]
- L-glutamine (MNXM37; chebi:58359), C5H10N2O3, charge 0, SMILES NC(=O)CC[C@H]([NH3+])C(=O)[O-]
- ADP (MNXM40333; chebi:456216), C10H12N5O10P2, charge -3, SMILES NC1=NC=NC2=C1N=CN2[C@@H]1O[C@H](COP(=O)([O-])OP(=O)([O-])[O-])[C@@H](O)[C@H]1O
- phosphate (MNXM9; chebi:43474), HO4P, charge -2, SMILES [H]OP(=O)([O-])[O-]
- ATP (MNXM3; chebi:30616), C10H12N5O13P3, charge -4, SMILES NC1=NC=NC2=C1N=CN2[C@@H]1O[C@H](COP(=O)([O-])OP(=O)([O-])OP(=O)([O-])[O-])[C@@H](O)[C@H]1O
- H2O (WATER; mnx:WATER), H2O, charge 0, SMILES [H]O[H]

The same reaction in each source database:
- BiGG GLN_NAct (Glutamine/Sodium co-transport): ADP C10H12N5O10P2 [cytosol] + L-Glutamine [cytosol] + H+ [cytosol] + Sodium [cytosol] + Phosphate [cytosol] = ATP C10H12N5O13P3 [cytosol] + H2O H2O [cytosol] + L-Glutamine [extracellular] + Sodium [extracellular]
